# RhaR regulon

Organism: Citrobacter koseri ATCC BAA-895
Source: RegPrecise 3
Regulator type: Transcription factor
Regulation mode: activator
Size: 1 genes in 1 operons
Method: comparative genomics reconstruction; positions are relative to the first gene's start codon

Regulated operons:
- rhaS. Site: TTCTTGAAAAAACGACC-(17)-CGTTAAAAATTTAAGGT at -108 (score 10.2). Genes: rhaS (CKO_03099): L-rhamnose operon transcriptional activator RhaS, AraC family.

Biological process: Rhamnose utilization
Effector: Rhamnose
Regulator family: AraC
Regulator locus tag: CKO_03095
Regulog: RhaR - Enterobacteriales
